# toy (twin of eyeless)

Organism: Drosophila melanogaster
Source: DroID transcription factor to gene interactions

Targets from REDfly-18-JAN-11 (1):
so
